Possible Homo sapiens genes, matched automatically to the figure's text: PEX10, FAS, ACLY

Caption: Pathway for fatty alcohol production; a simplified pathway for the metabolic conversion of glucose into fatty alcohols in S. cerevisiae and Y. lipolytica. Color-coded text and arrows: red, pathway in Saccharomyces cerevisiae; blue, pathway in Yarrowia lipolytica; green, heterologous reactions. The red X-symbol signifies corresponding gene knockouts. Abbreviations: ACL, ATP citrate lyase; ACS, acetyl–CoA synthase; ACC, acetylCoA carboxylase; FAS, fatty acid synthase complex; FAR, fatty acyl–CoA reductase; PEX10, peroxin 10; FAO1, fatty alcohol oxidase; HFD1, fatty aldehyde dehydrogenase 1 (ALDH1); HFD4, fatty aldehyde dehydrogenase 4 (ALDH4).
Paper: Multi-Omics Analysis of Fatty Alcohol Production in Engineered Yeasts Saccharomyces cerevisiae and Yarrowia lipolytica . Jonathan Dahlin, et al. Front Genet. 2019;10:747. PMC6730484, F2
Pathway figure: Pathway for fatty alcohol production; a simplified pathway for the metabolic conversion of glucose into fatty alcohols in S
